Caption: (A) Chemical structures of the heme species in the heme c pathway. Heme c is generated from heme b through a cytochrome c/c1 heme lyase-mediated covalent attachment to the sulfhydryl moieties of its target proteins. (B) Mitochondrial heme c route. The newly synthesized heme b is routed to either of the CCHL enzymes that transfer it to its cytochromes. IM, inner mitochondrial membrane; IMS, intermembrane space; OM, outer mitochondrial membrane
Paper: Mechanisms of heme transport in the mitochondria. Saieeda Fabia Ali, et al. Biochem Soc Trans. 2025 May;NA(NA). PMC12224909, F3
Pathway figure: Heme c route
